RPL35A: pathway-derived functional interactions
Reactome functional interaction network. Organism: Homo sapiens.

RPL35A acts on [catalysis, same complex, shared input] EEF1A1.
RPL35A acts on [catalysis] EIF2S1, EIF2S2, EIF2S3.
RPL35A acts on and is acted on by [catalysis, same complex, shared input] FAU, RPL10, RPL10A, RPL11, RPL12, RPL13, RPL13A, RPL14, RPL15, RPL17, RPL18, RPL18A, RPL19, RPL21, RPL22, RPL23, RPL23A, RPL24, RPL26, RPL27, RPL27A, RPL28, RPL29, RPL3, RPL30, RPL31, RPL32, RPL34, RPL35, RPL36, RPL36A, RPL37, RPL37A, RPL38, RPL39, RPL4, RPL41, RPL5, RPL6, RPL7, RPL7A, RPL8, RPL9, RPLP0, RPLP1, RPLP2, RPS10, RPS11, RPS12, RPS13, RPS14, RPS15, RPS15A, RPS16, RPS17, RPS18, RPS19, RPS2, RPS20, RPS21, RPS23, RPS24, RPS25, RPS26, RPS27, RPS27A, RPS28, RPS29, RPS3, RPS3A, RPS4X, RPS4Y1, RPS5, RPS6, RPS7, RPS8, RPS9, RPSA, UBA52.
RPL35A is acted on by [activation] DNAJC3, GRSF1.
RPL35A is acted on by [catalysis, same complex, shared input] SECISBP2.
RPL35A is acted on by [catalysis] SEC11A, SEC11C, SPCS1, SPCS2, SPCS3.
RPL35A is functionally linked, without direction, to [same complex, shared input] CASC3, DDOST, EEFSEC, EIF4A3, EIF4G1, EIF5B, ETF1, GSPT1, GSPT2, IMPACT, MAGOH, MAGOHB, NCBP1, NCBP2, PABPC1, PPP2CA, PPP2R1A, PPP2R2A, RBM8A, RNPS1, RPN1, RPN2, SEC61B, SEC61G, SMG1, SMG5, SMG6, SMG7, SMG8, SMG9, SRP14, SRP19, SRP54, SRP68, SRP72, SRP9, SRPRA, SRPRB, SSR1, SSR2, SSR3, SSR4, TRAM1, UPF1, UPF2, UPF3A, UPF3B.
RPL35A is functionally linked, without direction, to [same complex] EIF2AK4, GCN1.
RPL35A is functionally linked, without direction, to [shared input] DCP1A, EEF2, EIF1AX, PNRC2.